A compound

Properties
Formula: C17H17NO3
Exact mass: 283.1208
Mol weight: 283.3218

Classification
Phytochemical compounds > Alkaloids > Alkaloids derived from tryptophan and anthranilic acid > Quinoline alkaloids

The compound described above: Acrophylline
KEGG compound C10634

Cross-references
CAS: 18904-40-0
PubChem: 12817
ChEBI: 2438
KNApSAcK: C00002131
3DMET: B04015
NIKKAJI: J109.850K
